Data on one enzyme class from the literature (BRENDA) (part 10 of 10)
Substrates and products in Ictalurus punctatus: 3'-phosphoadenylyl sulfate + a phenol -> adenosine 3',5'-bisphosphate + an aryl sulfate [Tong 2000]; 3'-phosphoadenylylsulfate + 2-naphthol -> adenosine 3',5'-bisphosphate + 2-naphthyl sulfate [Tong 2000]; 3'-phosphoadenylylsulfate + 3-hydroxybenzo[a]pyrene -> adenosine 3',5'-bisphosphate + benzo[a]pyrene 3-sulfate [Tong 2000]; 3'-phosphoadenylylsulfate + 4-methylumbelliferone -> adenosine 3',5'-bisphosphate + ? [Tong 2000]; 3'-phosphoadenylylsulfate + 4-nitrophenol -> adenosine 3',5'-bisphosphate + 4-nitrophenyl sulfate [Tong 2000]; 3'-phosphoadenylylsulfate + 7-(hydroxymethyl)-12-methylbenz[a]anthracene -> adenosine 3',5'-bisphosphate + sulfuric acid mono-(12-methyl-benzo[a]anthracen-7ylmethyl)ester [Tong 2000]; 3'-phosphoadenylylsulfate + 7-hydroxybenzo[a]pyrene -> adenosine 3',5'-bisphosphate + benzo[a]pyrene 7-sulfate [Tong 2000]; 3'-phosphoadenylylsulfate + 9-hydroxybenzo[a]pyrene -> adenosine 3',5'-bisphosphate + benzo[a]pyrene 9-sulfate [Tong 2000]; substrate specificity [Tong 2000]
Inhibitors (-) in Ictalurus punctatus: hydroxybenzo[a]pyrenes (substrate inhibition above 0.0005 mM) [Tong 2000]
KM in Ictalurus punctatus: kinetics [Tong 2000]; Km for 3'-phosphoadenylylsulfate with several substrates, liver and intestinal enzyme [Tong 2000]; 0.000036 mM for 9-hydroxybenzo[a]pyrene (liver enzyme, pH 7.0, 35°C) [Tong 2000]; 0.000041 mM for 9-hydroxybenzo[a]pyrene (intestinal enzyme, pH 7.0, 35°C) [Tong 2000]; 0.000053 mM for 3-Hydroxybenzo[a]pyrene (liver enzyme, pH 7.0, 35°C) [Tong 2000]; 0.000069 mM for 3-Hydroxybenzo[a]pyrene (intestinal enzyme, pH 7.0, 35°C) [Tong 2000]; 0.000125 mM for 7-hydroxybenzo[a]pyrene (intestinal enzyme, pH 7.0, 35°C) [Tong 2000]; 0.000126 mM for 7-hydroxybenzo[a]pyrene (liver enzyme, pH 7.0, 35°C) [Tong 2000]
Localisation in Ictalurus punctatus: cytosol [Tong 2000]
Source tissue in Ictalurus punctatus: intestine (mucosa) [Tong 2000]; liver [Tong 2000]
Subunits in Ictalurus punctatus: x * 41000, SDS-PAGGE [Tong 2000]
Molecular weight in Ictalurus punctatus: 41000 Da (x * 41000, SDS-PAGGE) [Tong 2000]
pH optimum in Ictalurus punctatus: 7 (assay at) [Tong 2000]
Temperature optimum in Ictalurus punctatus: 35 °C (assay at) [Tong 2000]
Purification in Ictalurus punctatus: 335fold from liver and 287fold from intestinal mucosa [Tong 2000]
Substrates and products in Euglena gracilis: 3'-phosphoadenylyl sulfate + a phenol -> adenosine 3',5'-bisphosphate + an aryl sulfate [Saidha 1994]; 3'-phosphoadenylylsulfate + 2-chlorophenol -> adenosine 3',5'-bisphosphate + 2-chlorophenyl sulfate [Saidha 1994]; 3'-phosphoadenylylsulfate + 2-nitrophenol -> adenosine 3',5'-bisphosphate + 2-nitrophenyl sulfate [Saidha 1994]; 3'-phosphoadenylylsulfate + 3-chlorophenol -> adenosine 3',5'-bisphosphate + 3-chlorophenyl sulfate [Saidha 1994]; 3'-phosphoadenylylsulfate + 3-nitrophenol -> adenosine 3',5'-bisphosphate + 3-nitrophenyl sulfate [Saidha 1994]; 3'-phosphoadenylylsulfate + 4-chlorophenol -> adenosine 3',5'-bisphosphate + 4-chlorophenyl sulfate [Saidha 1994]; 3'-phosphoadenylylsulfate + 4-nitrophenol -> adenosine 3',5'-bisphosphate + 4-nitrophenyl sulfate [Saidha 1994]; 3'-phosphoadenylylsulfate + D-tyrosine -> adenosine 3',5'-bisphosphate + D-tyrosyl sulfate (no activity with) [Saidha 1994]; 3'-phosphoadenylylsulfate + L-4-hydroxyphenylglycine -> adenosine 3',5'-bisphosphate + (2S)-amino[4-(sulfooxy)phenyl]ethanoic acid (no activity with the D-isomer) [Saidha 1994]; 3'-phosphoadenylylsulfate + L-tyrosine <=> adenosine 3',5'-bisphosphate + L-tyrosyl O4-sulfate [Saidha 1994]; substrate specificity [Saidha 1994]
Inhibitors (-) in Euglena gracilis: adenosine 3',5'-bisphosphate (competitive) [Saidha 1994]; L-tyrosine O4-sulfate (noncompetitive) [Saidha 1994]
Ki in Euglena gracilis: 0.02 mM for adenosine 3',5'-bisphosphate (pH 7.0, 37°C) [Saidha 1994]; 0.5 mM for L-tyrosine O4-sulfate (pH 7.0, 37°C) [Saidha 1994]
KM in Euglena gracilis: 0.033 mM for L-tyrosine (pH 7.0, 37°C) [Saidha 1994]; 0.42 mM for 3-Nitrophenol (pH 7.0, 37°C) [Saidha 1994]; 0.5 mM for 2-chlorophenol (pH 7.0, 37°C) [Saidha 1994]; 0.55 mM for 4-Chlorophenol (pH 7.0, 37°C) [Saidha 1994]; 0.714 mM for L-4-hydroxyphenylglycine (pH 7.0, 37°C) [Saidha 1994]; 1.25 mM for 4-nitrophenol (pH 7.0, 37°C) [Saidha 1994]
Specific activity in Euglena gracilis: 0.205 µmol/min/mg (purified enzyme) [Saidha 1994]
pH optimum in Euglena gracilis: 7 [Saidha 1994]
Temperature optimum in Euglena gracilis: 37 °C (assay at) [Saidha 1994]
Purification in Euglena gracilis: 6416fold [Saidha 1994]
Natural substrates and products in Desulfitobacterium hafniense: 3'-phosphoadenylyl sulfate + a phenol -> adenosine 3',5'-bisphosphate + an aryl sulfate [Purchartova 2015, Van Der Horst 2015]
Substrates and products in Desulfitobacterium hafniense: 4-nitrophenyl sulfate + 2-phenylethyl alcohol sulfate ester -> 2-phenylethyl alcohol + ? [Hartog 2015]; 4-nitrophenyl sulfate + 4-nitrophenyl beta-D-glucopyranosid-6-sulfate ester -> 4-nitrophenyl beta-D-glucopyranoside + ? (highest conversion) [Hartog 2015]; 4-nitrophenyl sulfate + 4-nitrophenyl beta-D-N-acetyl-glucosamine-6-sulfate ester -> 4-nitrophenyl beta-D-N-acetyl-glucosamine + ? [Hartog 2015]; 4-nitrophenyl sulfate + 4-nitrophenyl glycerol-3-sulfate ester -> 4-nitrophenyl glycerol + ? [Hartog 2015]; 4-nitrophenyl sulfate + phenyl beta-D-glucopyranoside-6-sulfate ester -> 4-nitrophenyl beta-D-glucopyranoside + ? [Hartog 2015]; 3'-phosphoadenylyl sulfate + isoquercitrin -> adenosine 3',5'-bisphosphate + isoquercitrin 4'-O-sulfate [Purchartova 2015]; 3'-phosphoadenylyl sulfate + quercetin -> adenosine 3',5'-bisphosphate + quercetin 3'-O-sulfate + quercetin 4'-O-sulfate [Purchartova 2015]; 3'-phosphoadenylyl sulfate + rutin -> adenosine 3',5'-bisphosphate + rutin 4'-O-sulfate [Purchartova 2015]; 3'-phosphoadenylyl sulfate + taxifolin -> adenosine 3',5'-bisphosphate + taxifolin 4'-O-sulfate + taxifolin 3'-O-sulfate [Purchartova 2015]; 4-nitrophenyl sulfate + 2,2'-bisphenol -> 4-nitrophenol + 2,2'-bisphenyl sulfate [Van Der Horst 2015]; 4-nitrophenyl sulfate + 2-phenylphenol -> 4-nitrophenol + 2-phenylphenyl sulfate [Van Der Horst 2015]; 4-nitrophenyl sulfate + 4-coumaric acid -> 4-nitrophenol + 4-sulfocinnamic acid [Van Der Horst 2015]; 4-nitrophenyl sulfate + 6-hydroxyflavone -> 4-nitrophenol + 4-oxo-2-phenyl-4H-1-benzopyran-6-yl sulfate [Van Der Horst 2015]; 4-nitrophenyl sulfate + E-resveratrol -> 4-nitrophenol + resveratrol 4'-sulfate + resveratrol 3-sulfate + resveratrol 3,4'-disulfate + resveratrol 3,5,4'-trisulfate [Van Der Horst 2015]; 4-nitrophenyl sulfate + phloretin -> 4-nitrophenol + phloretin 4'-O-sulfate + phloretin 4,4'-disulfate [Van Der Horst 2015]; 4-nitrophenyl sulfate + quercetin -> 4-nitrophenol + quercetin 4'-sulfate [Van Der Horst 2015]
pH optimum in Desulfitobacterium hafniense: 9 [Purchartova 2015]
Temperature optimum in Desulfitobacterium hafniense: 30 °C [Purchartova 2015]
Cloning in Desulfitobacterium hafniense: expressed in Escherichia coli BL21(DE3)Gold cells [Purchartova 2015]; expressed in Escherichia coli BL21(DE3) cells [Van Der Horst 2015]
Purification in Desulfitobacterium hafniense: DEAE Sephacel column chromatography [Van Der Horst 2015]
Substrates and products in Squalius cephalus: 3'-phosphoadenylyl sulfate + 4-nitrophenol -> adenosine 3',5'-bisphosphate + 4-nitrophenyl sulfate [Assem 2006]; 3'-phosphoadenylyl sulfate + daidzein -> adenosine 3',5'-bisphosphate + ? [Assem 2006]; 3'-phosphoadenylyl sulfate + dopamine -> adenosine 3',5'-bisphosphate + dopamine sulfate (low activity) [Assem 2006]; 3'-phosphoadenylyl sulfate + genistein -> adenosine 3',5'-bisphosphate + ? [Assem 2006]; 3'-phosphoadenylyl sulfate + nonyl phenol -> adenosine 3',5'-bisphosphate + nonyl phenyl sulfate (low activity) [Assem 2006]; 3'-phosphoadenylyl sulfate + octyl phenol -> adenosine 3',5'-bisphosphate + octyl phenyl sulfate (low activity) [Assem 2006]; no activity with the synthetic estrogens ethynyl estradiol and diethylstilbestrol or endogenous substrates estrone, 17beta-estradiol, dehydroepiandrosterone, and the thyroid hormones 3,3',5-triiodo-L-thyronine T3 and thyronine T4, the enzyme contains two conserved co-substrate binding motifs for 30-phosphoadenosine 50-phosphosulfate: RKGxxGDWKxxFT and YPKSGTxW [Assem 2006]
KM in Squalius cephalus: 0.0017 mM for genistein (pH 7.0, 20°C, recombinant SULT1,3) [Assem 2006]; 0.0044 mM for daidzein (pH 7.0, 20°C, recombinant SULT1,3) [Assem 2006]
Source tissue in Squalius cephalus: brain (low SULT1,3 expression level) [Assem 2006]; gill (low SULT1,3 expression level) [Assem 2006]; gonad (low SULT1,3 expression level) [Assem 2006]; kidney (high SULT1,3 expression level) [Assem 2006]; liver (high SULT1,3 expression level, mature male fish display higher hepatic SULT1,3 mRNA expression compared to female fish) [Assem 2006]; quantitative tissue expression analysis of SULT1,3, overview [Assem 2006]
Subunits in Squalius cephalus: x * 35000, recombinant SULT1,3, SDS-PAGE [Assem 2006]; the enzyme contains two conserved co-substrate binding motifs for 30-phosphoadenosine 50-phosphosulfate: RKGxxGDWKxxFT and YPKSGTxW [Assem 2006]
Molecular weight in Squalius cephalus: 35000 Da (x * 35000, recombinant SULT1,3, SDS-PAGE) [Assem 2006]
pH optimum in Squalius cephalus: 7 (assay at) [Assem 2006]
Temperature optimum in Squalius cephalus: 20 °C (assay at) [Assem 2006]
Cloning in Squalius cephalus: SULT1,3, cloning from liver, DNA and amino acid sequence determination and analysis, including the promoter region, expression in Escherichia coli strain BL21(DE3) [Assem 2006]
Substrates and products in Sus scrofa: 3'-phosphoadenylylsulfate + 4-nitrophenol -> adenosine 3',5'-bisphosphate + 4-nitrophenyl sulfate [Lin 2004]
Source tissue in Sus scrofa: heart [Lin 2004]; kidney [Lin 2004]; liver [Lin 2004]; lung [Lin 2004]; no activity in small intestine [Lin 2004]; muscle [Lin 2004]; ovary [Lin 2004]; spleen [Lin 2004]; testis [Lin 2004]; thymus [Lin 2004]
Variants in Sus scrofa: K147E (mutation causes a significant decrease in sulfation activity, may be at least in part responsible for a higher level of skatole in the pig) [Lin 2004]
Cloning in Sus scrofa: expression in COS-7 cells [Lin 2004]
Substrates and products in Haliangium ochraceum: 3'-phosphoadenylyl sulfate + 4,4'-biphenol -> adenosine 3',5'-bisphosphate + ? (best substrate with 93% activity) [Ayuso-Fernandez 2014]; 3'-phosphoadenylyl sulfate + 4-nitrophenyl sulfate -> 4-nitrophenol + adenosine 3',5'-bisphosphate [Ayuso-Fernandez 2014]; 3'-phosphoadenylyl sulfate + catechol -> adenosine 3',5'-bisphosphate + ? [Ayuso-Fernandez 2014]
KM in Haliangium ochraceum: 0.004 mM for 3'-phosphoadenylyl sulfate (at pH 7.0 and 25°C) [Ayuso-Fernandez 2014]; 0.0459 mM for 4-nitrophenyl sulfate (at pH 7.0 and 25°C) [Ayuso-Fernandez 2014]
Subunits in Haliangium ochraceum: x * 40000, SDS-PAGE [Ayuso-Fernandez 2014]; x * 37221, calculated from amino acid sequence [Ayuso-Fernandez 2014]
Molecular weight in Haliangium ochraceum: 40000 Da (x * 40000, SDS-PAGE) [Ayuso-Fernandez 2014]
Thermal stability in Haliangium ochraceum: 25-45 °C (there is a significant decrease of the half-life of the enzyme between 25 and 37°C. At 25°C the half-life is over 3 h, while at 37°C it is 36-37 min, and at 45°C less than 6 min) [Ayuso-Fernandez 2014]
Storage in Haliangium ochraceum: 4°C, the enzyme retains over 90% of its activity for several days [Ayuso-Fernandez 2014]
Cloning in Haliangium ochraceum: expressed in Escherichia coli BL21(DE3) cells [Ayuso-Fernandez 2014]
Purification in Haliangium ochraceum: Ni2+-IDA agarose column chromatography [Ayuso-Fernandez 2014]
Substrates and products in Mus musculus ST1a4: 3'-phosphoadenylyl sulfate + a phenol -> adenosine 3',5'-bisphosphate + an aryl sulfate [Honma 2001]; 3'-phosphoadenylylsulfate + 4-nitrophenol -> adenosine 3',5'-bisphosphate + 4-nitrophenyl sulfate (ST1a4) [Honma 2001, Duffel 2001]; 3'-phosphoadenylylsulfate + 5-hydroxytryptophol -> adenosine 3',5'-bisphosphate + ? (ST1a4) [Honma 2001]; 3'-phosphoadenylylsulfate + dopamine -> adenosine 3',5'-bisphosphate + ? (ST1a4) [Honma 2001]; no activity with 5-hydroxyindole acetic acid [Honma 2001]; 3'-phosphoadenylyl sulfate + a phenol <=> adenosine 3',5'-bisphosphate + an aryl sulfate [Duffel 2001]; 3'-phosphoadenylylsulfate + dopamine -> adenosine 3',5'-bisphosphate + ? (ST1a4: no activity) [Duffel 2001]; 3'-phosphoadenylylsulfate + epinephrine -> adenosine 3',5'-bisphosphate + epinephrine sulfate [Duffel 2001]; different enzyme forms show overlapping substrate specificities, overview [Duffel 2001]
Substrates and products in Oryctolagus cuniculus ST1A8: 3'-phosphoadenylyl sulfate + a phenol -> adenosine 3',5'-bisphosphate + an aryl sulfate [Honma 2001]; 3'-phosphoadenylylsulfate + 4-nitrophenol -> adenosine 3',5'-bisphosphate + 4-nitrophenyl sulfate (ST1A8) [Honma 2001, Duffel 2001]; 3'-phosphoadenylylsulfate + 5-hydroxytryptophol -> adenosine 3',5'-bisphosphate + ? (ST1A8) [Honma 2001]; 3'-phosphoadenylylsulfate + dopamine -> adenosine 3',5'-bisphosphate + ? (ST1A8) [Honma 2001]; no activity with 5-hydroxyindole acetic acid [Honma 2001]; 3'-phosphoadenylyl sulfate + a phenol <=> adenosine 3',5'-bisphosphate + an aryl sulfate [Duffel 2001]; 3'-phosphoadenylylsulfate + dopamine -> adenosine 3',5'-bisphosphate + ? (ST1A8: no activity) [Duffel 2001]; 3'-phosphoadenylylsulfate + epinephrine -> adenosine 3',5'-bisphosphate + epinephrine sulfate [Duffel 2001]; different enzyme forms show overlapping substrate specificities, overview [Duffel 2001]
Natural substrates and products in Lepidorhombus boscii: 3'-phosphoadenylyl sulfate + 1-naphthol -> adenosine 3',5'-bisphosphate + 1-naphthyl sulfate [Martin-Skilton 2006]; 3'-phosphoadenylyl sulfate + 4-nitrophenol -> adenosine 3',5'-bisphosphate + 4-nitrophenyl sulfate [Martin-Skilton 2006]
Substrates and products in Lepidorhombus boscii: 3'-phosphoadenylyl sulfate + 1-naphthol -> adenosine 3',5'-bisphosphate + 1-naphthyl sulfate (best substrate) [Martin-Skilton 2006]; no activity with dopamine [Martin-Skilton 2006]
Inhibitors (-) in Lepidorhombus boscii: 4-nonyl phenol (a common estrogenic marine pollutant) [Martin-Skilton 2006]; tributyltin (a common androgenic marine pollutant) [Martin-Skilton 2006]; Triphenyltin (a common androgenic marine pollutant) [Martin-Skilton 2006]
Natural substrates and products in Mullus barbatus: 3'-phosphoadenylyl sulfate + 1-naphthol -> adenosine 3',5'-bisphosphate + 1-naphthyl sulfate [Martin-Skilton 2006]; 3'-phosphoadenylyl sulfate + 4-nitrophenol -> adenosine 3',5'-bisphosphate + 4-nitrophenyl sulfate [Martin-Skilton 2006]; 3'-phosphoadenylyl sulfate + dopamine -> adenosine 3',5'-bisphosphate + dopamine sulfate [Martin-Skilton 2006]
Substrates and products in Mullus barbatus: 3'-phosphoadenylyl sulfate + 1-naphthol -> adenosine 3',5'-bisphosphate + 1-naphthyl sulfate (best substrate) [Martin-Skilton 2006]
Inhibitors (-) in Mullus barbatus: 4-nonyl phenol (a common estrogenic marine pollutant) [Martin-Skilton 2006]; no inhibition by tributyltin [Martin-Skilton 2006]; Triphenyltin (a common androgenic marine pollutant) [Martin-Skilton 2006]
Substrates and products in Mus musculus BALB/c: 3'-phosphoadenylyl sulfate + a phenol -> adenosine 3',5'-bisphosphate + an aryl sulfate [Honma 2001]; 3'-phosphoadenylylsulfate + 4-nitrophenol -> adenosine 3',5'-bisphosphate + 4-nitrophenyl sulfate (ST1a4) [Honma 2001]; 3'-phosphoadenylylsulfate + 5-hydroxytryptophol -> adenosine 3',5'-bisphosphate + ? (ST1a4) [Honma 2001]; 3'-phosphoadenylylsulfate + dopamine -> adenosine 3',5'-bisphosphate + ? (ST1a4) [Honma 2001]; no activity with 5-hydroxyindole acetic acid [Honma 2001]
Substrates and products in Mus musculus ST1c4: 3'-phosphoadenylyl sulfate + a phenol <=> adenosine 3',5'-bisphosphate + an aryl sulfate [Duffel 2001]; 3'-phosphoadenylylsulfate + 2-naphthol -> adenosine 3',5'-bisphosphate + 2-naphthyl sulfate (ST1c4) [Duffel 2001]; 3'-phosphoadenylylsulfate + cinnamyl alcohol -> adenosine 3',5'-bisphosphate + ? (ST1c4) [Duffel 2001]; no activity with 3-phenylpropan-1-ol [Duffel 2001]; different enzyme forms show overlapping substrate specificities, overview [Duffel 2001]
Reaction and mechanism in Macaca fascicularis: 3'-phosphoadenylyl sulfate + a phenol = adenosine 3',5'-bisphosphate + an aryl sulfate (mechanism) [Duffel 2001]
Substrates and products in Macaca fascicularis: 3'-phosphoadenylyl sulfate + a phenol <=> adenosine 3',5'-bisphosphate + an aryl sulfate [Duffel 2001]; different enzyme forms show overlapping substrate specificities, overview [Duffel 2001]
KM in Macaca fascicularis: kinetics [Duffel 2001]
Substrates and products in Oryctolagus cuniculus ST1C5: 3'-phosphoadenylyl sulfate + a phenol <=> adenosine 3',5'-bisphosphate + an aryl sulfate [Duffel 2001]; 3'-phosphoadenylylsulfate + 4-nitrophenol -> adenosine 3',5'-bisphosphate + 4-nitrophenyl sulfate (ST1C5) [Duffel 2001]; 3'-phosphoadenylylsulfate + dopamine -> adenosine 3',5'-bisphosphate + ? (ST1C5: no activity) [Duffel 2001]; different enzyme forms show overlapping substrate specificities, overview [Duffel 2001]
Natural substrates and products in Escherichia coli: 3'-phosphoadenylyl sulfate + a phenol -> adenosine 3',5'-bisphosphate + an aryl sulfate [Malojcic 2014]
Crystal structure in Escherichia coli: enzyme trapped in its presulfurylation state with model donor substrates bound in the active site, vapor diffusion method [Malojcic 2014]
Substrates and products in Macaca fascicularis ST1A9: 3'-phosphoadenylyl sulfate + a phenol <=> adenosine 3',5'-bisphosphate + an aryl sulfate [Duffel 2001]; different enzyme forms show overlapping substrate specificities, overview [Duffel 2001]
Natural substrates and products in Escherichia coli CFT073: 3'-phosphoadenylyl sulfate + a phenol -> adenosine 3',5'-bisphosphate + an aryl sulfate [Malojcic 2014]

Enzyme: EC 2.8.2.1: aryl sulfotransferase.
Protein in Ictalurus punctatus: channel catfish [Tong 2000]
Protein in Euglena gracilis: studied in [Saidha 1994]
Protein in Desulfitobacterium hafniense: studied in [Hartog 2015, Purchartova 2015, Van Der Horst 2015]
Names used in Desulfitobacterium hafniense: arylsulfotransferase [Hartog 2015, Van Der Horst 2015]; AST [Hartog 2015, Van Der Horst 2015]; ASTIV [Purchartova 2015]
Protein in Squalius cephalus: SULT1 (A0FIP8) [Assem 2006]
Names used in Squalius cephalus: sulfotransferase 1,3 [Assem 2006]; SULT1,3 [Assem 2006]
Protein in Sus scrofa: Q6Y0X5 [Lin 2004]
Names used in Sus scrofa: SULT1A1 [Lin 2004]
Protein in Haliangium ochraceum: studied in [Ayuso-Fernandez 2014]
Names used in Haliangium ochraceum: ArylST [Ayuso-Fernandez 2014]; AST [Ayuso-Fernandez 2014]
Protein in Mus musculus ST1a4: ST1a4 [Honma 2001, Duffel 2001]
Protein in Oryctolagus cuniculus ST1A8: Q9XT99 (ST1A8) [Honma 2001, Duffel 2001]
Protein in Lepidorhombus boscii: studied in [Martin-Skilton 2006]
Names used in Lepidorhombus boscii: phenol sulfotransferase [Martin-Skilton 2006]
Protein in Mullus barbatus: studied in [Martin-Skilton 2006]
Names used in Mullus barbatus: phenol sulfotransferase [Martin-Skilton 2006]
Protein in Mus musculus BALB/c: Balb/c mice [Honma 2001]
Protein in Mus musculus ST1c4: Sult1c1 (Q80VR3) (ST1c4) [Duffel 2001]
Protein in Macaca fascicularis: SULT1A1 (P52846) (ST1A9) [Duffel 2001]
Protein in Oryctolagus cuniculus ST1C5: SULT1C2 (O46503) (ST1C5) [Duffel 2001]
Protein in Escherichia coli: A0A0D6H805 [Malojcic 2014]
Names used in Escherichia coli: ASST [Malojcic 2014]
Protein in Macaca fascicularis ST1A9: SULT1A1 (P52846) (ST1A9) [Duffel 2001]
Protein in Escherichia coli CFT073: A0A0D6H805 [Malojcic 2014]

References:
[Saidha 1994] Saidha, T.; Schiff, J.A. Purification and properties of a phenol sulphotransferase from Euglena using L-tyrosine as substrate (1994), Biochem. J., 298, 45-50.
[Tong 2000] Tong, Z.; James, M.O. Purification and characterization of hepatic and intestinal phenol sulfotransferase with high affinity for benzo[a]pyrene phenols from channel catfish, Ictalurus punctatus (2000), Arch. Biochem. Biophys., 376, 409-419.
[Honma 2001] Honma, W.; Kamiyama, Y.; Yoshinari, K.; Sasano, H.; Shimada, M.; Nagata, K.; Yamazoe, Y. Enzymatic characterization and interspecies difference of phenol sulfotransferases, ST1A forms (2001), Drug Metab. Dispos., 29, 274-281.
[Duffel 2001] Duffel, M.W.; Marshall, A.D.; McPhie, P.; Sharma, V.; Jakoby, W.B. Enzymatic aspects of the phenol (aryl) sulfotransferases (2001), Drug Metab. Rev., 33, 369-395.
[Lin 2004] Lin, Z.; Lou, Y.; Squires, J.E. Molecular cloning and functional analysis of porcine SULT1A1 gene and its variant: a single mutation SULT1A1 causes a significant decrease in sulfation activity (2004), Mamm. Genome, 15, 218-226.
[Martin-Skilton 2006] Martin-Skilton, R.; Coughtrie, M.W.; Porte, C. Sulfotransferase activities towards xenobiotics and estradiol in two marine fish species (Mullus barbatus and Lepidorhombus boscii): characterization and inhibition by endocrine disrupters (2006), Aquat. Toxicol., 79, 24-30.
[Assem 2006] Assem, F.L.; Kirk, C.J.; Chipman, J.K. Substrate characterisation of a recombinant sulfotransferase SULT1 and mRNA expression in chub (Leuciscus cephalus) tissues (2006), Biochem. Biophys. Res. Commun., 349, 900-905.
[Hartog 2015] Hartog, A.; Wever, R. Substrate engineering and its synthetic utility in the sulfation of primary aliphatic alcohol groups by a bacterial arylsulfotransferase (2015), Adv. Synth. Catal., 357, 2629-2632.
[Malojcic 2014] Malojcic, G.; Owen, R.L.; Glockshuber, R. Structural and mechanistic insights into the PAPS-independent sulfotransfer catalyzed by bacterial aryl sulfotransferase and the role of the DsbL/Dsbl system in its folding (2014), Biochemistry, 53, 1870-1877.
[Ayuso-Fernandez 2014] Ayuso-Fernandez, I.; Galmes, M.; Bastida, A.; Garcia-Junceda, E. Aryl sulfotransferase from Haliangium ochraceum: A versatile tool for the sulfation of small molecules (2014), ChemCatChem, 6, 1059-1065.
[Purchartova 2015] Purchartova, K.; Valentova, K.; Pelantova, H.; Marhol, P.; Cvacka, J.; Havlicek, L.; Krenkova, A.; Vavrikova, E.; Biedermann, D.; Chambers, C.; Kren, V. Prokaryotic and eukaryotic aryl sulfotransferases: sulfation of quercetin and its derivatives (2015), ChemCatChem, 7, 3152-3162.
[Van Der Horst 2015] Van Der Horst, M.; Hartog, A.; El Morabet, R.; Marais, A.; Kircz, M.; Wever, R. Enzymatic sulfation of phenolic hydroxy groups of various plant metabolites by an arylsulfotransferase (2015), Eur. J. Org. Chem., 2015, 534-541.